PEX2 (peroxisomal biogenesis factor 2)
Signalling relations curated in SPIKE. Organism: Homo sapiens.

- Interacts with: PEX10 (IP) [PMID 16189514]; TLE1 (IP) [PMID 16169070]; PEX5 (IP) [PMID 16189514]; ERG28 (IP) [PMID 16169070]